Reaction class: C1x-C8x:*-*:C1z+C5x-C8y+C8y; C1x-C8x:*-*:C1z+C8y-C8y+C8y; C1z-C8y:O1a-*:C1a+C1x+C1x-C1a+C8x+C8x; C5x-C8y:*-*:C1x+C8y+O5x-C8x+C8y+O1a
KEGG reaction class RC02683 (atom-type changes at the reaction centre, the different atoms and the matched atoms)

Substrate-product pairs
- Tetrangomycin / Tetrangulol

Reactions
- Tetrangomycin <=> Tetrangulol + H2O (R06650)

Pathways
- Biosynthesis of type II polyketide products (rn01057)
- Biosynthesis of secondary metabolites (rn01110)
